Curated chemical-gene interactions, Comparative Toxicogenomics Database
Organism: Heliothis virescens

The compound results in decreased activity of protein:
- ABCB1 (PMID 8898877)

Interactions in context:
- the compound inhibits the reaction [ABCB1 protein results in decreased susceptibility to thiodicarb] (PMID 8898877)
- the compound inhibits the reaction [ABCB1 protein results in increased export of and results in decreased susceptibility to thiodicarb] (PMID 8644124)

Compound: Quinidine (MeSH D011802)
